RHEA:37951: hydroperoxy icosatetraenoate isomerase

Enzyme classification: EC 5.4.4.7, hydroperoxy icosatetraenoate isomerase
Equation: (12S)-hydroperoxy-(5Z,8Z,10E,14Z)-eicosatetraenoate = (10R)-hydroxy-(11S,12S)-epoxy-(5Z,8Z,14Z)-eicosatrienoate
Participants:
- (12S)-hydroperoxy-(5Z,8Z,10E,14Z)-eicosatetraenoate [12(S)-HPETE(1−)]: CHEBI:57444; formula C20H31O4, charge -1; SMILES CCCCC/C=C\C[C@@H](/C=C/C=C\C/C=C\CCCC(=O)[O-])OO
- (10R)-hydroxy-(11S,12S)-epoxy-(5Z,8Z,14Z)-eicosatrienoate [(10R)-hydroxy-(11S,12S)-epoxyicosa-(5Z,8Z,14Z)-trienoate]: CHEBI:75234; formula C20H31O4, charge -1; SMILES CCCCC/C=C\C[C@@H]1O[C@H]1[C@H](O)/C=C\C/C=C\CCCC(=O)[O-]
Reaction SMILES (left to right): CCCCC/C=C\C[C@@H](/C=C/C=C\C/C=C\CCCC(=O)[O-])OO>>CCCCC/C=C\C[C@@H]1O[C@H]1[C@H](O)/C=C\C/C=C\CCCC(=O)[O-]
Status: approved, chemically balanced.
Gene Ontology function: GO:0106255 hydroperoxy icosatetraenoate isomerase activity
Cross-references: MetaCyc RXN-14951
Specific form of: a hydroperoxyeicosatetraenoate = a hydroxy-epoxy-eicosatetraenoate (RHEA:55560)

Enzymes curated in Swiss-Prot (3 proteins, 3 organisms):
- Homo sapiens (Human): ALOXE3, Hydroperoxide isomerase ALOXE3 (Q9BYJ1; physiological direction left-to-right; experimental; PMID:12881489)
- Mus musculus (Mouse): Aloxe3, Hydroperoxide isomerase ALOXE3 (Q9WV07; physiological direction left-to-right; by similarity)
- Rattus norvegicus (Rat): Aloxe3, Hydroperoxide isomerase ALOXE3 (D3ZKX9; physiological direction left-to-right; by similarity)

Literature: PMID:12881489
